ODF2 (outer dense fiber of sperm tails 2)
Signalling relations curated in SPIKE. Organism: Homo sapiens.

- Upstream: MIR96 inhibits (-) ODF2. Luciferase activity assay [Mencia 2009, PMID 19363479]